MNXR206099: reaction in the MetaNetX namespace

Reaction: 5,10-Methylenetetrahydromethanopterin (MNXM1560683) + NADP(+) (MNXM5) = NADPH (MNXM738702) + 5,10-methenyl-5,6,7,8-tetrahydromethanopterin (MNXM740011)
Mass and charge balanced.
Compounds:
- 5,10-Methylenetetrahydromethanopterin (MNXM1560683; vmhM:mtethnpn), C31H42N6O16P, charge -3, SMILES [H]/N=C1\[N-]C(=O)C2=C(N1)N[C@@H](C)[C@@H]1[C@@H](C)N(C3=CC=C(C[C@H](O)[C@H](O)[C@H](O)CO[C@H]4O[C@H](COP(=O)(O)O[C@@H](CCC(=O)[O-])C(=O)[O-])[C@@H](O)[C@H]4O)C=C3)CN21
- NADP(+) (MNXM5; chebi:58349), C21H25N7O17P3, charge -3, SMILES NC(=O)C1=CC=C[N+]([C@@H]2O[C@H](COP(=O)([O-])OP(=O)([O-])OC[C@H]3O[C@@H](N4C=NC5=C4N=CN=C5N)[C@H](OP(=O)([O-])[O-])[C@@H]3O)[C@@H](O)[C@H]2O)=C1
- NADPH (MNXM738702; chebi:57783), C21H26N7O17P3, charge -4, SMILES NC(=O)C1=CN([C@@H]2O[C@H](COP(=O)([O-])OP(=O)([O-])OC[C@H]3O[C@@H](N4C=NC5=C4N=CN=C5N)[C@H](OP(=O)([O-])[O-])[C@@H]3O)[C@@H](O)[C@H]2O)C=CC1
- 5,10-methenyl-5,6,7,8-tetrahydromethanopterin (MNXM740011; chebi:58337), C31H41N6O16P, charge -2, SMILES C[C@@H]1NC2=C(C(=O)NC(N)=N2)[N+]2=CN(C3=CC=C(C[C@H](O)[C@H](O)[C@H](O)CO[C@H]4O[C@H](COP(=O)([O-])O[C@@H](CCC(=O)[O-])C(=O)[O-])[C@@H](O)[C@H]4O)C=C3)[C@H](C)[C@@H]12

The same reaction in each source database:
- VMH MTHMOR: Nicotinamide adenine dinucleotide phosphate + 5,10-Methylenetetrahydromethanopterin => Nicotinamide adenine dinucleotide phosphate - reduced + 5,10-Methenyl-5,6,7,8-tetrahydromethanopterin
